MNXR197350: reaction in the MetaNetX namespace

Reaction: 2-hydroxy-3-oxosuccinate = dihydroxyfumarate
Mass and charge balanced.

The same reaction in each source database:
- KEGG R03128: Dihydroxyfumarate <=> 2-Hydroxy-3-oxosuccinate
- SABIO-RK 2963: Dihydroxyfumarate = 2-Hydroxy-3-oxosuccinate
